Gene cluster studied by experiment.
Organism: gut metagenome
Genome: Ga0139390_150, 30256-49978
Loci: 2703759865_27-2703759865_38
Evidence: enzyme activity assay
PMID: 30356154

Genes in order:

2703759865_27, 30257-31410 (-): CAZyme, GH5_4
2703759865_28, 31444-32606 (-): CAZyme, GH26
2703759865_29, 32625-34189 (-): CAZyme, GH5_4
2703759865_30, 34209-36667 (-)
2703759865_31, 36688-38117 (-)
2703759865_32, 38142-39913 (-)
2703759865_33, 39931-43223 (-): transporter, TC 1.B.14.6.1
2703759865_34, 43512-44866 (+): CAZyme, CE7
2703759865_35, 44929-46064 (+): CAZyme, GH26
2703759865_36, 46093-47282 (+): CAZyme, GH130_1
2703759865_37, 47335-48674 (+): transporter, TC 2.A.2.3.4
2703759865_38, 48672-49978 (+)

Together, these records describe beta-mannan degradation locus of gut metagenome (PUL0129).